Steroid biosynthesis in Homo sapiens (Human)

Class: Steroid biosynthesis

Member: Cytochrome P450 11B2, mitochondrial, gene CYP11B2, UniProt P19099, EC 1.14.15.5, 1.14.15.4
  a steroid + 2 reduced [adrenodoxin] + O2 + 2 H(+) => an 11beta-hydroxysteroid + 2 oxidized [adrenodoxin] + H2O [RHEA:15629] PMID:11856349, PMID:12530636, PMID:1518866, PMID:1775135, PMID:22446688, PMID:23322723, PMID:23685396
  21-hydroxyprogesterone + 2 reduced [adrenodoxin] + O2 + 2 H(+) => corticosterone + 2 oxidized [adrenodoxin] + H2O [RHEA:46104] PMID:11856349, PMID:12530636, PMID:1518866, PMID:1594605, PMID:1775135, PMID:22446688, PMID:23322723, PMID:23685396, PMID:9814506
  corticosterone + 2 reduced [adrenodoxin] + O2 + 2 H(+) => 18-hydroxycorticosterone + 2 oxidized [adrenodoxin] + H2O [RHEA:11872] PMID:11856349, PMID:15356073, PMID:1594605, PMID:22446688, PMID:23322723, PMID:9814506, PMID:12530636, PMID:1518866, PMID:1775135
  18-hydroxycorticosterone + 2 reduced [adrenodoxin] + O2 + 2 H(+) => aldosterone + 2 oxidized [adrenodoxin] + 2 H2O [RHEA:50792] PMID:11856349, PMID:15356073, PMID:1594605, PMID:9814506, PMID:22446688, PMID:12530636, PMID:1518866, PMID:1775135
  11-deoxycortisol + 2 reduced [adrenodoxin] + O2 + 2 H(+) => cortisol + 2 oxidized [adrenodoxin] + H2O [RHEA:46100] PMID:11856349, PMID:12530636, PMID:1775135, PMID:23322723
  21-hydroxyprogesterone + 2 reduced [adrenodoxin] + O2 + 2 H(+) => 18-hydroxy-11-deoxycorticosterone + 2 oxidized [adrenodoxin] + H2O [RHEA:76151]
  cortisol + 2 reduced [adrenodoxin] + O2 + 2 H(+) => 18-hydroxycortisol + 2 oxidized [adrenodoxin] + H2O [RHEA:76019] PMID:15356073, PMID:9814482
  18-hydroxycortisol + 2 reduced [adrenodoxin] + O2 + 2 H(+) => 18-oxocortisol + 2 oxidized [adrenodoxin] + 2 H2O [RHEA:76023] PMID:15356073, PMID:9814482
  testosterone + 2 reduced [adrenodoxin] + O2 + 2 H(+) => 11beta,17beta-dihydroxyandrost-4-ene-3-one + 2 oxidized [adrenodoxin] + H2O [RHEA:86455] PMID:23685396
  progesterone + 2 reduced [adrenodoxin] + O2 + 2 H(+) => 11beta-hydroxyprogesterone + 2 oxidized [adrenodoxin] + H2O [RHEA:84067] PMID:33189850
  Cofactors: heme
  Location: Mitochondrion inner membrane; Peripheral membrane protein
  Evidence for the pathway: experimental (PMID:11856349, PMID:1594605, PMID:23322723, PMID:9814506)
